Automatic matches of the figure's words to Homo sapiens gene names (unchecked): RPSA, LRP1, PTPRA, MVP, WNT1, WNT2, WNT2B, WNT3, WNT3A, WNT4, WNT6, WNT7A, WNT7B, WNT8A, WNT8B, WNT9A, WNT9B, WNT10A, WNT10B, WNT11, WNT16, WNT5A, WNT5B, FZD1, FZD10, FZD2, FZD3, FZD4, FZD5, FZD6, FZD7, FZD8, FZD9, GSK3B, CTNNB1, HNF4A

Caption: The Wnt/β-catenin pathway (Created in BioRender. Popa, E. (2025) https://BioRender.com/1vkur7t (accessed on 16 October 2025))
Paper: Molecular Pathogenesis of Arrhythmogenic Cardiomyopathy: Mechanisms and Therapeutic Perspectives. Eliza Popa, et al. Biomolecules. 2025 Nov;15(11). PMC12650292, F1
Pathway figure: Wnt/Beta-catenin pathway (Created in BioRender
